Germ cell development enabled by igf2bp3 Drer
Organism: Danio rerio
Type: Gene Ontology causal activity model
Gene products: igf2bp3

Activities:
1. activity of igf2bp3 [PMID 34214072]
   is causally upstream of or within regulation of embryonic development [PMID 34214072]

2. activity of igf2bp3 [PMID 34214072]
   is causally upstream of or within germ cell development [PMID 34214072]

3. activity of igf2bp3 [PMID 34214072]
   is causally upstream of or within primordial germ cell migration [PMID 34214072]

4. activity of igf2bp3 [PMID 34214072]
   is causally upstream of or within sex determination [PMID 34214072]
Other statements:
- germ cell development
- igf2bp3
- molecular_function
- sex determination